Enflurane
Homo sapiens, Comparative Toxicogenomics Database, MeSH D004737

Interactions in context:
- Enflurane inhibits the reaction [gamma-Aminobutyric Acid results in increased activity of GABBR1 protein] (PMID 10683198)
- Enflurane inhibits the reaction [Trichloroethylene promotes the reaction [gamma-Aminobutyric Acid results in increased activity of [GABRA1 protein binds to GABRB1 protein]]] (PMID 10825391)
- Enflurane promotes the reaction [gamma-Aminobutyric Acid results in increased activity of [GABRA2 protein binds to GABRB1 protein]] (PMID 10683198)
- Enflurane promotes the reaction [Glycine Agents results in increased activity of GLRA1 protein] (PMID 10683198, 10825391)

Effects on cell and tissue processes:
- Enflurane affects the reaction [Clonidine affects regulation of blood pressure], in Cardiovascular System (PMID 8400091)
- Enflurane results in decreased regulation of blood pressure, in Cardiovascular System (PMID 316959, 3938175)
- Enflurane results in decreased regulation of heart rate, in Heart (PMID 316959)
- Enflurane results in increased regulation of heart rate, in Heart (PMID 3938175, 3994880)
- Enflurane results in increased vasodilation, in Arterioles (PMID 3985430)
